Drug: Dokkatsuto
KEGG drug D09078

[Properties]
* Component: Araliae cardatae rhizoma, Notopterygium rhizome, Saposhnikovia root, Cinnamon bark, Rhubarb, Alisma rhizome, Japanese angelica root, Peach kernel, Forsythia fruit, Sinomenium stem, Phellodendron bark, Glycyrrhiza

[Efficacy]
* Analgesic, Anti-inflammatory

[Classification]
* Classification of Japanese OTC drugs > Kampo preparations > 78 Kampo formulas (210 formulas)
* Risk category of Japanese OTC drugs > Second-class OTC drugs > TCM formulas > Dokkatsuto
* Traditional Chinese Medicine in Japan > Formulas > Formulas for dampness > Antirheumatic formulas

[Cross-references]
* PubChem: 96025759
